RGS5
Organism: Homo sapiens
Identifier: O15539
Protein name: Regulator of G protein signaling 5

Regulation collected from pathway and interaction resources:
- PPARD (Peroxisome proliferator-activated receptor delta) induces transcription of RGS5 [ExTRI, GEREDB, NTNU.Curated; PMID 18337495, 22962432]
- AR (Androgen receptor) regulates transcription of RGS5 [HTRIdb; PMID 20610535]
- PPARA (Peroxisome proliferator-activated receptor alpha) induces transcription of RGS5 [ExTRI, NTNU.Curated; PMID 22962432]
- PPARG (Peroxisome proliferator-activated receptor gamma) induces transcription of RGS5 [ExTRI, NTNU.Curated; PMID 22962432]
- hsa-miR-181a-5p targets the mRNA of RGS5 [miRTarBase; PMID 23308108]
- hsa-miR-20;hsa-miR-20a targets the mRNA of RGS5 [miRTarBase; PMID 23308108]
- hsa-miR-92a-3p targets the mRNA of RGS5 [miRTarBase; PMID 23308108]
- Small molecules without a cited paper, each acts on RGS5: 3385, 60838 [CancerDrugsDB]

Intercellular roles and location: intracellular, receptor